Caption: Central metabolic pathway of E. coli BL21 at different aerobic growth conditions. A. Rich medium supplemented with glucose (a1) or glycerol (a2). B Minimal medium supplemented with glucose (b1) or glycerol (b2). The thickness of the arrows represents the relative flux comparing growth cultures. (qs, data shown in Table ; v1, acetate production rate and v2, acetate consumption rate, data shown in Table )
Paper: Engineering protein production by rationally choosing a carbon and nitrogen source using E. coli BL21 acetate metabolism knockout strains. Gema Lozano Terol, et al. Microb Cell Fact. 2019;18:151. PMC6724240, F9
Pathway figure: Central metabolic pathway of E
